Peg12 (MGI:MGI:1351637)
GO-CAM causal activity model. Organism: Mus musculus.

Annotated activities:
- Peg12 acts causally upstream of or within not Wnt signaling pathway [genetic interaction: PMID 15681612]
- Peg12 acts causally upstream of or within embryonic axis specification [direct assay: PMID 10534617]